A mathematical model (Saccharomyces cerevisiae)

- function_240(Keq_r_0951, Vmax_r_0951, intracellular, kmp_s_0562r_0951, kmp_s_1434_br_0951, kmp_s_1517r_0951, kms_s_0400r_0951, kms_s_1521r_0951, s_0400, s_0562, s_1434_b, s_1517, s_1521) = Vmax_r_0951 * (1 / kms_s_0400r_0951)^1 * (1 / kms_s_1521r_0951)^1 * (s_0400^1 * s_1521^1 - s_0562^1 * s_1434_b^1 * s_1517^1 / Keq_r_0951) / ((1 + s_0400 / kms_s_0400r_0951) * (1 + s_1521 / kms_s_1521r_0951) + (1 + s_0562 / kmp_s_0562r_0951) * (1 + s_1434_b / kmp_s_1434_br_0951) * (1 + s_1517 / kmp_s_1517r_0951) - 1) / intracellular
- function_241(Keq_r_0955, Vmax_r_0955, intracellular, kmp_s_0591r_0955, kmp_s_1434_br_0955, kmp_s_1517r_0955, kms_s_0706r_0955, kms_s_1521r_0955, s_0591, s_0706, s_1434_b, s_1517, s_1521) = Vmax_r_0955 * (1 / kms_s_0706r_0955)^1 * (1 / kms_s_1521r_0955)^1 * (s_0706^1 * s_1521^1 - s_0591^1 * s_1434_b^1 * s_1517^1 / Keq_r_0955) / ((1 + s_0706 / kms_s_0706r_0955) * (1 + s_1521 / kms_s_1521r_0955) + (1 + s_0591 / kmp_s_0591r_0955) * (1 + s_1434_b / kmp_s_1434_br_0955) * (1 + s_1517 / kmp_s_1517r_0955) - 1) / intracellular
- function_242(Keq_r_0957, Vmax_r_0957, intracellular, kmp_s_0622r_0957, kmp_s_1434_br_0957, kmp_s_1517r_0957, kms_s_1411r_0957, kms_s_1521r_0957, s_0622, s_1411, s_1434_b, s_1517, s_1521) = Vmax_r_0957 * (1 / kms_s_1411r_0957)^1 * (1 / kms_s_1521r_0957)^1 * (s_1411^1 * s_1521^1 - s_0622^1 * s_1434_b^1 * s_1517^1 / Keq_r_0957) / ((1 + s_1411 / kms_s_1411r_0957) * (1 + s_1521 / kms_s_1521r_0957) + (1 + s_0622 / kmp_s_0622r_0957) * (1 + s_1434_b / kmp_s_1434_br_0957) * (1 + s_1517 / kmp_s_1517r_0957) - 1) / intracellular
- function_243(Keq_r_0959, Vmax_r_0959, intracellular, kmp_s_0566r_0959, kmp_s_1434_br_0959, kmp_s_1517r_0959, kms_s_0446r_0959, kms_s_1521r_0959, s_0446, s_0566, s_1434_b, s_1517, s_1521) = Vmax_r_0959 * (1 / kms_s_0446r_0959)^1 * (1 / kms_s_1521r_0959)^1 * (s_0446^1 * s_1521^1 - s_0566^1 * s_1434_b^1 * s_1517^1 / Keq_r_0959) / ((1 + s_0446 / kms_s_0446r_0959) * (1 + s_1521 / kms_s_1521r_0959) + (1 + s_0566 / kmp_s_0566r_0959) * (1 + s_1434_b / kmp_s_1434_br_0959) * (1 + s_1517 / kmp_s_1517r_0959) - 1) / intracellular
- function_244(Keq_r_0963, Vmax_r_0963, intracellular, kmp_s_0427r_0963, kms_s_0557r_0963, s_0427, s_0557) = Vmax_r_0963 * (1 / kms_s_0557r_0963)^1 * (s_0557^1 - s_0427^1 / Keq_r_0963) / (1 + s_0557 / kms_s_0557r_0963 + 1 + s_0427 / kmp_s_0427r_0963 - 1) / intracellular
- function_245(Keq_r_0965, Vmax_r_0965, intracellular, kmp_s_0557r_0965, kms_s_0561r_0965, s_0557, s_0561) = Vmax_r_0965 * (1 / kms_s_0561r_0965)^1 * (s_0561^1 - s_0557^1 / Keq_r_0965) / (1 + s_0561 / kms_s_0561r_0965 + 1 + s_0557 / kmp_s_0557r_0965 - 1) / intracellular
- function_246(Keq_r_0967, Vmax_r_0967, intracellular, kmp_s_0669r_0967, kmp_s_0763_br_0967, kmp_s_1290r_0967, kms_s_1293r_0967, kms_s_1447r_0967, s_0669, s_0763_b, s_1290, s_1293, s_1447) = Vmax_r_0967 * (1 / kms_s_1293r_0967)^1 * (1 / kms_s_1447r_0967)^1 * (s_1293^1 * s_1447^1 - s_0669^1 * s_0763_b^1 * s_1290^1 / Keq_r_0967) / ((1 + s_1293 / kms_s_1293r_0967) * (1 + s_1447 / kms_s_1447r_0967) + (1 + s_0669 / kmp_s_0669r_0967) * (1 + s_0763_b / kmp_s_0763_br_0967) * (1 + s_1290 / kmp_s_1290r_0967) - 1) / intracellular
- function_247(Keq_r_0969, Vmax_r_0969, intracellular, kmp_s_0185r_0969, kmp_s_0763_br_0969, kmp_s_0929r_0969, kmp_s_1087r_0969, kms_s_0942r_0969, kms_s_1082r_0969, kms_s_1434_br_0969, s_0185, s_0763_b, s_0929, s_0942, s_1082, s_1087, s_1434_b) = Vmax_r_0969 * (1 / kms_s_0942r_0969)^1 * (1 / kms_s_1082r_0969)^1 * (1 / kms_s_1434_br_0969)^1 * (s_0942^1 * s_1082^1 * s_1434_b^1 - s_0185^1 * s_0763_b^1 * s_0929^1 * s_1087^1 / Keq_r_0969) / ((1 + s_0942 / kms_s_0942r_0969) * (1 + s_1082 / kms_s_1082r_0969) * (1 + s_1434_b / kms_s_1434_br_0969) + (1 + s_0185 / kmp_s_0185r_0969) * (1 + s_0763_b / kmp_s_0763_br_0969) * (1 + s_0929 / kmp_s_0929r_0969) * (1 + s_1087 / kmp_s_1087r_0969) - 1) / intracellular
- function_248(Keq_r_0970, Vmax_r_0970, intracellular, kmp_s_0942r_0970, kmp_s_1091r_0970, kmp_s_1434_br_0970, kms_s_0763_br_0970, kms_s_0867r_0970, kms_s_0899r_0970, kms_s_1096r_0970, s_0763_b, s_0867, s_0899, s_0942, s_1091, s_1096, s_1434_b) = Vmax_r_0970 * (1 / kms_s_0763_br_0970)^1 * (1 / kms_s_0867r_0970)^1 * (1 / kms_s_0899r_0970)^1 * (1 / kms_s_1096r_0970)^1 * (s_0763_b^1 * s_0867^1 * s_0899^1 * s_1096^1 - s_0942^1 * s_1091^1 * s_1434_b^1 / Keq_r_0970) / ((1 + s_0763_b / kms_s_0763_br_0970) * (1 + s_0867 / kms_s_0867r_0970) * (1 + s_0899 / kms_s_0899r_0970) * (1 + s_1096 / kms_s_1096r_0970) + (1 + s_0942 / kmp_s_0942r_0970) * (1 + s_1091 / kmp_s_1091r_0970) * (1 + s_1434_b / kmp_s_1434_br_0970) - 1) / intracellular
- function_249(Keq_r_0972, Vmax_r_0972, intracellular, kmp_s_0218r_0972, kmp_s_0470r_0972, kmp_s_0514r_0972, kms_s_0943r_0972, kms_s_1187r_0972, s_0218, s_0470, s_0514, s_0943, s_1187) = Vmax_r_0972 * (1 / kms_s_0943r_0972)^1 * (1 / kms_s_1187r_0972)^1 * (s_0943^1 * s_1187^1 - s_0218^1 * s_0470^1 * s_0514^1 / Keq_r_0972) / ((1 + s_0943 / kms_s_0943r_0972) * (1 + s_1187 / kms_s_1187r_0972) + (1 + s_0218 / kmp_s_0218r_0972) * (1 + s_0470 / kmp_s_0470r_0972) * (1 + s_0514 / kmp_s_0514r_0972) - 1) / intracellular
- function_250(Keq_r_0976, Vmax_r_0976, intracellular, kmp_s_1091r_0976, kmp_s_1306r_0976, kms_s_0217r_0976, kms_s_0763_br_0976, kms_s_1096r_0976, s_0217, s_0763_b, s_1091, s_1096, s_1306) = Vmax_r_0976 * (1 / kms_s_0217r_0976)^1 * (1 / kms_s_0763_br_0976)^1 * (1 / kms_s_1096r_0976)^1 * (s_0217^1 * s_0763_b^1 * s_1096^1 - s_1091^1 * s_1306^1 / Keq_r_0976) / ((1 + s_0217 / kms_s_0217r_0976) * (1 + s_0763_b / kms_s_0763_br_0976) * (1 + s_1096 / kms_s_1096r_0976) + (1 + s_1091 / kmp_s_1091r_0976) * (1 + s_1306 / kmp_s_1306r_0976) - 1) / intracellular
- function_251(Keq_r_0977, Vmax_r_0977, intracellular, kmp_s_0267r_0977, kmp_s_0400r_0977, kmp_s_0763_br_0977, kms_s_0446r_0977, kms_s_1306r_0977, s_0267, s_0400, s_0446, s_0763_b, s_1306) = Vmax_r_0977 * (1 / kms_s_0446r_0977)^1 * (1 / kms_s_1306r_0977)^1 * (s_0446^1 * s_1306^1 - s_0267^1 * s_0400^1 * s_0763_b^1 / Keq_r_0977) / ((1 + s_0446 / kms_s_0446r_0977) * (1 + s_1306 / kms_s_1306r_0977) + (1 + s_0267 / kmp_s_0267r_0977) * (1 + s_0400 / kmp_s_0400r_0977) * (1 + s_0763_b / kmp_s_0763_br_0977) - 1) / intracellular
- function_252(Keq_r_0991, Vmax_r_0991, intracellular, kmp_s_0040r_0991, kmp_s_1082r_0991, kmp_s_1434_br_0991, kms_s_0763_br_0991, kms_s_1087r_0991, kms_s_1160r_0991, kms_s_1327r_0991, s_0040, s_0763_b, s_1082, s_1087, s_1160, s_1327, s_1434_b) = Vmax_r_0991 * (1 / kms_s_0763_br_0991)^1 * (1 / kms_s_1087r_0991)^1 * (1 / kms_s_1160r_0991)^1 * (1 / kms_s_1327r_0991)^1 * (s_0763_b^1 * s_1087^1 * s_1160^1 * s_1327^1 - s_0040^1 * s_1082^1 * s_1434_b^1 / Keq_r_0991) / ((1 + s_0763_b / kms_s_0763_br_0991) * (1 + s_1087 / kms_s_1087r_0991) * (1 + s_1160 / kms_s_1160r_0991) * (1 + s_1327 / kms_s_1327r_0991) + (1 + s_0040 / kmp_s_0040r_0991) * (1 + s_1082 / kmp_s_1082r_0991) * (1 + s_1434_b / kmp_s_1434_br_0991) - 1) / intracellular
- function_253(Keq_r_0993, Vmax_r_0993, intracellular, kmp_s_0605r_0993, kmp_s_1091r_0993, kmp_s_1327r_0993, kms_s_0195r_0993, kms_s_0763_br_0993, kms_s_1096r_0993, s_0195, s_0605, s_0763_b, s_1091, s_1096, s_1327) = Vmax_r_0993 * (1 / kms_s_0195r_0993)^2 * (1 / kms_s_0763_br_0993)^1 * (1 / kms_s_1096r_0993)^1 * (s_0195^2 * s_0763_b^1 * s_1096^1 - s_0605^2 * s_1091^1 * s_1327^1 / Keq_r_0993) / ((1 + s_0195 / kms_s_0195r_0993) * (1 + s_0763_b / kms_s_0763_br_0993) * (1 + s_1096 / kms_s_1096r_0993) + (1 + s_0605 / kmp_s_0605r_0993) * (1 + s_1091 / kmp_s_1091r_0993) * (1 + s_1327 / kmp_s_1327r_0993) - 1) / intracellular
- function_254(Keq_r_0995, Vmax_r_0995, intracellular, kmp_s_0641r_0995, kmp_s_1434_br_0995, kms_s_0635r_0995, kms_s_0663r_0995, s_0635, s_0641, s_0663, s_1434_b) = Vmax_r_0995 * (1 / kms_s_0635r_0995)^1 * (1 / kms_s_0663r_0995)^1 * (s_0635^1 * s_0663^1 - s_0641^1 * s_1434_b^1 / Keq_r_0995) / ((1 + s_0635 / kms_s_0635r_0995) * (1 + s_0663 / kms_s_0663r_0995) + (1 + s_0641 / kmp_s_0641r_0995) * (1 + s_1434_b / kmp_s_1434_br_0995) - 1) / intracellular
- function_255(Keq_r_1003, Vmax_r_1003, intracellular, kmp_s_0400r_1003, kmp_s_1207r_1003, kmp_s_1342r_1003, kms_s_0446r_1003, kms_s_0514r_1003, kms_s_1338r_1003, s_0400, s_0446, s_0514, s_1207, s_1338, s_1342) = Vmax_r_1003 * (1 / kms_s_0446r_1003)^1 * (1 / kms_s_0514r_1003)^1 * (1 / kms_s_1338r_1003)^1 * (s_0446^1 * s_0514^1 * s_1338^1 - s_0400^1 * s_1207^1 * s_1342^1 / Keq_r_1003) / ((1 + s_0446 / kms_s_0446r_1003) * (1 + s_0514 / kms_s_0514r_1003) * (1 + s_1338 / kms_s_1338r_1003) + (1 + s_0400 / kmp_s_0400r_1003) * (1 + s_1207 / kmp_s_1207r_1003) * (1 + s_1342 / kmp_s_1342r_1003) - 1) / intracellular
- function_256(Keq_r_1007, Vmax_r_1007, intracellular, kmp_s_0304r_1007, kmp_s_1207r_1007, kms_s_0400r_1007, kms_s_0763_br_1007, kms_s_1347r_1007, s_0304, s_0400, s_0763_b, s_1207, s_1347) = Vmax_r_1007 * (1 / kms_s_0400r_1007)^1 * (1 / kms_s_0763_br_1007)^1 * (1 / kms_s_1347r_1007)^1 * (s_0400^1 * s_0763_b^1 * s_1347^1 - s_0304^1 * s_1207^1 / Keq_r_1007) / ((1 + s_0400 / kms_s_0400r_1007) * (1 + s_0763_b / kms_s_0763_br_1007) * (1 + s_1347 / kms_s_1347r_1007) + (1 + s_0304 / kmp_s_0304r_1007) * (1 + s_1207 / kmp_s_1207r_1007) - 1) / intracellular
- function_257(Keq_r_1008, Vmax_r_1008, intracellular, kmp_s_0805r_1008, kmp_s_1091r_1008, kmp_s_1434_br_1008, kms_s_0763_br_1008, kms_s_1096r_1008, kms_s_1349r_1008, s_0763_b, s_0805, s_1091, s_1096, s_1349, s_1434_b) = Vmax_r_1008 * (1 / kms_s_0763_br_1008)^5 * (1 / kms_s_1096r_1008)^3 * (1 / kms_s_1349r_1008)^1 * (s_0763_b^5 * s_1096^3 * s_1349^1 - s_0805^1 * s_1091^3 * s_1434_b^3 / Keq_r_1008) / ((1 + s_0763_b / kms_s_0763_br_1008) * (1 + s_1096 / kms_s_1096r_1008) * (1 + s_1349 / kms_s_1349r_1008) + (1 + s_0805 / kmp_s_0805r_1008) * (1 + s_1091 / kmp_s_1091r_1008) * (1 + s_1434_b / kmp_s_1434_br_1008) - 1) / intracellular
- function_258(Keq_r_1024, Vmax_r_1024, intracellular, kmp_s_1091r_1024, kmp_s_1521r_1024, kms_s_0763_br_1024, kms_s_1096r_1024, kms_s_1517r_1024, s_0763_b, s_1091, s_1096, s_1517, s_1521) = Vmax_r_1024 * (1 / kms_s_0763_br_1024)^1 * (1 / kms_s_1096r_1024)^1 * (1 / kms_s_1517r_1024)^1 * (s_0763_b^1 * s_1096^1 * s_1517^1 - s_1091^1 * s_1521^1 / Keq_r_1024) / ((1 + s_0763_b / kms_s_0763_br_1024) * (1 + s_1096 / kms_s_1096r_1024) * (1 + s_1517 / kms_s_1517r_1024) + (1 + s_1091 / kmp_s_1091r_1024) * (1 + s_1521 / kmp_s_1521r_1024) - 1) / intracellular
- function_259(Keq_r_1026, Vmax_r_1026, intracellular, kmp_s_0366r_1026, kmp_s_0740r_1026, kms_s_0949r_1026, s_0366, s_0740, s_0949) = Vmax_r_1026 * (1 / kms_s_0949r_1026)^1 * (s_0949^1 - s_0366^1 * s_0740^1 / Keq_r_1026) / (1 + s_0949 / kms_s_0949r_1026 + (1 + s_0366 / kmp_s_0366r_1026) * (1 + s_0740 / kmp_s_0740r_1026) - 1) / intracellular
- function_260(Keq_r_1027, Vmax_r_1027, intracellular, kmp_s_0949r_1027, kmp_s_1207r_1027, kms_s_1122r_1027, kms_s_1434_br_1027, s_0949, s_1122, s_1207, s_1434_b) = Vmax_r_1027 * (1 / kms_s_1122r_1027)^1 * (1 / kms_s_1434_br_1027)^1 * (s_1122^1 * s_1434_b^1 - s_0949^1 * s_1207^1 / Keq_r_1027) / ((1 + s_1122 / kms_s_1122r_1027) * (1 + s_1434_b / kms_s_1434_br_1027) + (1 + s_0949 / kmp_s_0949r_1027) * (1 + s_1207 / kmp_s_1207r_1027) - 1) / intracellular
- function_261(Keq_r_1032, Vmax_r_1032, intracellular, kmp_s_0601r_1032, kmp_s_0619r_1032, kms_s_0307r_1032, kms_s_0624r_1032, s_0307, s_0601, s_0619, s_0624) = Vmax_r_1032 * (1 / kms_s_0307r_1032)^1 * (1 / kms_s_0624r_1032)^1 * (s_0307^1 * s_0624^1 - s_0601^1 * s_0619^1 / Keq_r_1032) / ((1 + s_0307 / kms_s_0307r_1032) * (1 + s_0624 / kms_s_0624r_1032) + (1 + s_0601 / kmp_s_0601r_1032) * (1 + s_0619 / kmp_s_0619r_1032) - 1) / intracellular
- function_262(Keq_r_1035, Vmax_r_1035, intracellular, kmp_s_0731r_1035, kmp_s_1304r_1035, kms_s_0533r_1035, kms_s_0539r_1035, s_0533, s_0539, s_0731, s_1304) = Vmax_r_1035 * (1 / kms_s_0533r_1035)^1 * (1 / kms_s_0539r_1035)^1 * (s_0533^1 * s_0539^1 - s_0731^1 * s_1304^1 / Keq_r_1035) / ((1 + s_0533 / kms_s_0533r_1035) * (1 + s_0539 / kms_s_0539r_1035) + (1 + s_0731 / kmp_s_0731r_1035) * (1 + s_1304 / kmp_s_1304r_1035) - 1) / intracellular
- function_263(Keq_r_1036, Vmax_r_1036, intracellular, kmp_s_0427r_1036, kmp_s_0561r_1036, kms_s_0731r_1036, kms_s_1304r_1036, s_0427, s_0561, s_0731, s_1304) = Vmax_r_1036 * (1 / kms_s_0731r_1036)^1 * (1 / kms_s_1304r_1036)^1 * (s_0731^1 * s_1304^1 - s_0427^1 * s_0561^1 / Keq_r_1036) / ((1 + s_0731 / kms_s_0731r_1036) * (1 + s_1304 / kms_s_1304r_1036) + (1 + s_0427 / kmp_s_0427r_1036) * (1 + s_0561 / kmp_s_0561r_1036) - 1) / intracellular
- function_264(Keq_r_1037, Vmax_r_1037, intracellular, kmp_s_0533r_1037, kmp_s_0561r_1037, kms_s_0539r_1037, kms_s_0731r_1037, s_0533, s_0539, s_0561, s_0731) = Vmax_r_1037 * (1 / kms_s_0539r_1037)^1 * (1 / kms_s_0731r_1037)^1 * (s_0539^1 * s_0731^1 - s_0533^1 * s_0561^1 / Keq_r_1037) / ((1 + s_0539 / kms_s_0539r_1037) * (1 + s_0731 / kms_s_0731r_1037) + (1 + s_0533 / kmp_s_0533r_1037) * (1 + s_0561 / kmp_s_0561r_1037) - 1) / intracellular
- function_265(Keq_r_1038, Vmax_r_1038, intracellular, kmp_s_0416r_1038, kmp_s_1207r_1038, kms_s_0419r_1038, kms_s_1434_br_1038, s_0416, s_0419, s_1207, s_1434_b) = Vmax_r_1038 * (1 / kms_s_0419r_1038)^1 * (1 / kms_s_1434_br_1038)^1 * (s_0419^1 * s_1434_b^1 - s_0416^1 * s_1207^1 / Keq_r_1038) / ((1 + s_0419 / kms_s_0419r_1038) * (1 + s_1434_b / kms_s_1434_br_1038) + (1 + s_0416 / kmp_s_0416r_1038) * (1 + s_1207 / kmp_s_1207r_1038) - 1) / intracellular
- function_266(Keq_r_1040, Vmax_r_1040, intracellular, kmp_s_0596r_1040, kmp_s_0663r_1040, kms_s_1399r_1040, kms_s_1434_br_1040, s_0596, s_0663, s_1399, s_1434_b) = Vmax_r_1040 * (1 / kms_s_1399r_1040)^1 * (1 / kms_s_1434_br_1040)^1 * (s_1399^1 * s_1434_b^1 - s_0596^1 * s_0663^1 / Keq_r_1040) / ((1 + s_1399 / kms_s_1399r_1040) * (1 + s_1434_b / kms_s_1434_br_1040) + (1 + s_0596 / kmp_s_0596r_1040) * (1 + s_0663 / kmp_s_0663r_1040) - 1) / intracellular
- function_267(Keq_r_1041, Vmax_r_1041, intracellular, kmp_s_0731r_1041, kms_s_0735r_1041, s_0731, s_0735) = Vmax_r_1041 * (1 / kms_s_0735r_1041)^1 * (s_0735^1 - s_0731^1 / Keq_r_1041) / (1 + s_0735 / kms_s_0735r_1041 + 1 + s_0731 / kmp_s_0731r_1041 - 1) / intracellular
- function_268(Keq_r_1042, Vmax_r_1042, intracellular, kmp_s_0731r_1042, kmp_s_0952r_1042, kmp_s_1434_br_1042, kms_s_0088r_1042, kms_s_0943r_1042, s_0088, s_0731, s_0943, s_0952, s_1434_b) = Vmax_r_1042 * (1 / kms_s_0088r_1042)^1 * (1 / kms_s_0943r_1042)^1 * (s_0088^1 * s_0943^1 - s_0731^1 * s_0952^1 * s_1434_b^1 / Keq_r_1042) / ((1 + s_0088 / kms_s_0088r_1042) * (1 + s_0943 / kms_s_0943r_1042) + (1 + s_0731 / kmp_s_0731r_1042) * (1 + s_0952 / kmp_s_0952r_1042) * (1 + s_1434_b / kmp_s_1434_br_1042) - 1) / intracellular
- function_269(Keq_r_1050, Vmax_r_1050, intracellular, kmp_s_0185r_1050, kmp_s_0955r_1050, kms_s_0209r_1050, kms_s_0899r_1050, s_0185, s_0209, s_0899, s_0955) = Vmax_r_1050 * (1 / kms_s_0209r_1050)^1 * (1 / kms_s_0899r_1050)^1 * (s_0209^1 * s_0899^1 - s_0185^1 * s_0955^1 / Keq_r_1050) / ((1 + s_0209 / kms_s_0209r_1050) * (1 + s_0899 / kms_s_0899r_1050) + (1 + s_0185 / kmp_s_0185r_1050) * (1 + s_0955 / kmp_s_0955r_1050) - 1) / intracellular
- function_270(Keq_r_1059, Vmax_r_1059, intracellular, kmp_s_0400r_1059, kmp_s_1411r_1059, kms_s_0446r_1059, kms_s_1417r_1059, s_0400, s_0446, s_1411, s_1417) = Vmax_r_1059 * (1 / kms_s_0446r_1059)^1 * (1 / kms_s_1417r_1059)^1 * (s_0446^1 * s_1417^1 - s_0400^1 * s_1411^1 / Keq_r_1059) / ((1 + s_0446 / kms_s_0446r_1059) * (1 + s_1417 / kms_s_1417r_1059) + (1 + s_0400 / kmp_s_0400r_1059) * (1 + s_1411 / kmp_s_1411r_1059) - 1) / intracellular
- function_271(Keq_r_1066, Vmax_r_1066, intracellular, kmp_s_0446r_1066, kmp_s_0624r_1066, kms_s_0400r_1066, kms_s_0622r_1066, s_0400, s_0446, s_0622, s_0624) = Vmax_r_1066 * (1 / kms_s_0400r_1066)^1 * (1 / kms_s_0622r_1066)^1 * (s_0400^1 * s_0622^1 - s_0446^1 * s_0624^1 / Keq_r_1066) / ((1 + s_0400 / kms_s_0400r_1066) * (1 + s_0622 / kms_s_0622r_1066) + (1 + s_0446 / kmp_s_0446r_1066) * (1 + s_0624 / kmp_s_0624r_1066) - 1) / intracellular
- function_272(Keq_r_1072, Vmax_r_1072, intracellular, kmp_s_0605r_1072, kmp_s_1415r_1072, kms_s_0549r_1072, kms_s_0763_br_1072, kms_s_1430r_1072, s_0549, s_0605, s_0763_b, s_1415, s_1430) = Vmax_r_1072 * (1 / kms_s_0549r_1072)^1 * (1 / kms_s_0763_br_1072)^1 * (1 / kms_s_1430r_1072)^1 * (s_0549^1 * s_0763_b^1 * s_1430^1 - s_0605^1 * s_1415^1 / Keq_r_1072) / ((1 + s_0549 / kms_s_0549r_1072) * (1 + s_0763_b / kms_s_0763_br_1072) * (1 + s_1430 / kms_s_1430r_1072) + (1 + s_0605 / kmp_s_0605r_1072) * (1 + s_1415 / kmp_s_1415r_1072) - 1) / intracellular
- function_273(Keq_r_1073, Vmax_r_1073, intracellular, kmp_s_0185r_1073, kmp_s_0960r_1073, kms_s_0238r_1073, kms_s_0899r_1073, s_0185, s_0238, s_0899, s_0960) = Vmax_r_1073 * (1 / kms_s_0238r_1073)^1 * (1 / kms_s_0899r_1073)^1 * (s_0238^1 * s_0899^1 - s_0185^1 * s_0960^1 / Keq_r_1073) / ((1 + s_0238 / kms_s_0238r_1073) * (1 + s_0899 / kms_s_0899r_1073) + (1 + s_0185 / kmp_s_0185r_1073) * (1 + s_0960 / kmp_s_0960r_1073) - 1) / intracellular
- function_274(Keq_r_1157, Vmax_r_1157, kmp_s_0430r_1157, kms_s_0431_br_1157, s_0430, s_0431_b) = Vmax_r_1157 * (1 / kms_s_0431_br_1157)^1 * (s_0431_b^1 - s_0430^1 / Keq_r_1157) / (1 + s_0431_b / kms_s_0431_br_1157 + 1 + s_0430 / kmp_s_0430r_1157 - 1)
- function_275(Keq_r_1194, Vmax_r_1194, kmp_s_0472_br_1194, kms_s_0470r_1194, s_0470, s_0472_b) = Vmax_r_1194 * (1 / kms_s_0470r_1194)^1 * (s_0470^1 - s_0472_b^1 / Keq_r_1194) / (1 + s_0470 / kms_s_0470r_1194 + 1 + s_0472_b / kmp_s_0472_br_1194 - 1)
- function_276(Keq_r_1247, Vmax_r_1247, kmp_s_0651_br_1247, kms_s_0650r_1247, s_0650, s_0651_b) = Vmax_r_1247 * (1 / kms_s_0650r_1247)^1 * (s_0650^1 - s_0651_b^1 / Keq_r_1247) / (1 + s_0650 / kms_s_0650r_1247 + 1 + s_0651_b / kmp_s_0651_br_1247 - 1)
- function_277(Keq_r_1293, Vmax_r_1293, kmp_s_0545r_1293, kms_s_0547_br_1293, s_0545, s_0547_b) = Vmax_r_1293 * (1 / kms_s_0547_br_1293)^1 * (s_0547_b^1 - s_0545^1 / Keq_r_1293) / (1 + s_0547_b / kms_s_0547_br_1293 + 1 + s_0545 / kmp_s_0545r_1293 - 1)
- function_278(Keq_r_1435, Vmax_r_1435, kmp_s_1160r_1435, kms_s_1162_br_1435, s_1160, s_1162_b) = Vmax_r_1435 * (1 / kms_s_1162_br_1435)^1 * (s_1162_b^1 - s_1160^1 / Keq_r_1435) / (1 + s_1162_b / kms_s_1162_br_1435 + 1 + s_1160 / kmp_s_1160r_1435 - 1)
- function_279(Keq_r_1461, Vmax_r_1461, kmp_s_0763_br_1461, kmp_s_1207r_1461, kms_s_0766_br_1461, kms_s_1209_br_1461, s_0763_b, s_0766_b, s_1207, s_1209_b) = Vmax_r_1461 * (1 / kms_s_0766_br_1461)^1 * (1 / kms_s_1209_br_1461)^1 * (s_0766_b^1 * s_1209_b^1 - s_0763_b^1 * s_1207^1 / Keq_r_1461) / ((1 + s_0766_b / kms_s_0766_br_1461) * (1 + s_1209_b / kms_s_1209_br_1461) + (1 + s_0763_b / kmp_s_0763_br_1461) * (1 + s_1207 / kmp_s_1207r_1461) - 1)
- function_280(Keq_r_1503, Vmax_r_1503, kmp_s_0766_br_1503, kmp_s_1339_br_1503, kms_s_0763_br_1503, kms_s_1338r_1503, s_0763_b, s_0766_b, s_1338, s_1339_b) = Vmax_r_1503 * (1 / kms_s_0763_br_1503)^1 * (1 / kms_s_1338r_1503)^1 * (s_0763_b^1 * s_1338^1 - s_0766_b^1 * s_1339_b^1 / Keq_r_1503) / ((1 + s_0763_b / kms_s_0763_br_1503) * (1 + s_1338 / kms_s_1338r_1503) + (1 + s_0766_b / kmp_s_0766_br_1503) * (1 + s_1339_b / kmp_s_1339_br_1503) - 1)
- function_281(Keq_r_1507, Vmax_r_1507, kmp_s_1347r_1507, kms_s_1348_br_1507, s_1347, s_1348_b) = Vmax_r_1507 * (1 / kms_s_1348_br_1507)^1 * (s_1348_b^1 - s_1347^1 / Keq_r_1507) / (1 + s_1348_b / kms_s_1348_br_1507 + 1 + s_1347 / kmp_s_1347r_1507 - 1)
- function_282(Keq_r_1672, Vmax_r_1672, intracellular, kmp_s_0386r_1672, kms_s_1342r_1672, s_0386, s_1342) = Vmax_r_1672 * (1 / kms_s_1342r_1672)^1 * (s_1342^1 - s_0386^1 / Keq_r_1672) / (1 + s_1342 / kms_s_1342r_1672 + 1 + s_0386 / kmp_s_0386r_1672 - 1) / intracellular
- function_283(V_o, a_s_0001r_1812, a_s_0416r_1812, a_s_0434r_1812, a_s_0446r_1812, a_s_0511r_1812, a_s_0564r_1812, a_s_0569r_1812, a_s_0593r_1812, a_s_0619r_1812, a_s_0740r_1812, a_s_0743r_1812, a_s_0752r_1812, a_s_0863r_1812, a_s_0873r_1812, a_s_0877r_1812, a_s_0881r_1812, a_s_0889r_1812, a_s_0899r_1812, a_s_0907r_1812, a_s_0911r_1812, a_s_0920r_1812, a_s_0925r_1812, a_s_0929r_1812, a_s_0933r_1812, a_s_0936r_1812, a_s_0939r_1812, a_s_0943r_1812, a_s_0949r_1812, a_s_0952r_1812, a_s_0955r_1812, a_s_0960r_1812, a_s_1000r_1812, a_s_1011r_1812, a_s_1283r_1812, a_s_1347r_1812, a_s_1417r_1812, intracellular, s_0001, s_0001_or_1812, s_0416, s_0416_or_1812, s_0434, s_0434_or_1812, s_0446, s_0446_or_1812, s_0511, s_0511_or_1812, s_0564, s_0564_or_1812, s_0569, s_0569_or_1812, s_0593, s_0593_or_1812, s_0619, s_0619_or_1812, s_0740, s_0740_or_1812, s_0743, s_0743_or_1812, s_0752, s_0752_or_1812, s_0863, s_0863_or_1812, s_0873, s_0873_or_1812, s_0877, s_0877_or_1812, s_0881, s_0881_or_1812, s_0889, s_0889_or_1812, s_0899, s_0899_or_1812, s_0907, s_0907_or_1812, s_0911, s_0911_or_1812, s_0920, s_0920_or_1812, s_0925, s_0925_or_1812, s_0929, s_0929_or_1812, s_0933, s_0933_or_1812, s_0936, s_0936_or_1812, s_0939, s_0939_or_1812, s_0943, s_0943_or_1812, s_0949, s_0949_or_1812, s_0952, s_0952_or_1812, s_0955, s_0955_or_1812, s_0960, s_0960_or_1812, s_1000, s_1000_or_1812, s_1011, s_1011_or_1812, s_1283, s_1283_or_1812, s_1347, s_1347_or_1812, s_1417, s_1417_or_1812, zero_flux) = MAX(V_o * (1 + a_s_0001r_1812 * ln(s_0001 / s_0001_or_1812) + a_s_0416r_1812 * ln(s_0416 / s_0416_or_1812) + a_s_0434r_1812 * ln(s_0434 / s_0434_or_1812) + a_s_0446r_1812 * ln(s_0446 / s_0446_or_1812) + a_s_0511r_1812 * ln(s_0511 / s_0511_or_1812) + a_s_0564r_1812 * ln(s_0564 / s_0564_or_1812) + a_s_0569r_1812 * ln(s_0569 / s_0569_or_1812) + a_s_0593r_1812 * ln(s_0593 / s_0593_or_1812) + a_s_0619r_1812 * ln(s_0619 / s_0619_or_1812) + a_s_0740r_1812 * ln(s_0740 / s_0740_or_1812) + a_s_0743r_1812 * ln(s_0743 / s_0743_or_1812) + a_s_0752r_1812 * ln(s_0752 / s_0752_or_1812) + a_s_0863r_1812 * ln(s_0863 / s_0863_or_1812) + a_s_0873r_1812 * ln(s_0873 / s_0873_or_1812) + a_s_0877r_1812 * ln(s_0877 / s_0877_or_1812) + a_s_0881r_1812 * ln(s_0881 / s_0881_or_1812) + a_s_0889r_1812 * ln(s_0889 / s_0889_or_1812) + a_s_0899r_1812 * ln(s_0899 / s_0899_or_1812) + a_s_0907r_1812 * ln(s_0907 / s_0907_or_1812) + a_s_0911r_1812 * ln(s_0911 / s_0911_or_1812) + a_s_0920r_1812 * ln(s_0920 / s_0920_or_1812) + a_s_0925r_1812 * ln(s_0925 / s_0925_or_1812) + a_s_0929r_1812 * ln(s_0929 / s_0929_or_1812) + a_s_0933r_1812 * ln(s_0933 / s_0933_or_1812) + a_s_0936r_1812 * ln(s_0936 / s_0936_or_1812) + a_s_0939r_1812 * ln(s_0939 / s_0939_or_1812) + a_s_0943r_1812 * ln(s_0943 / s_0943_or_1812) + a_s_0949r_1812 * ln(s_0949 / s_0949_or_1812) + a_s_0952r_1812 * ln(s_0952 / s_0952_or_1812) + a_s_0955r_1812 * ln(s_0955 / s_0955_or_1812) + a_s_0960r_1812 * ln(s_0960 / s_0960_or_1812) + a_s_1000r_1812 * ln(s_1000 / s_1000_or_1812) + a_s_1011r_1812 * ln(s_1011 / s_1011_or_1812) + a_s_1347r_1812 * ln(s_1347 / s_1347_or_1812) + a_s_1417r_1812 * ln(s_1417 / s_1417_or_1812) + a_s_1283r_1812 * ln(s_1283 / s_1283_or_1812)), zero_flux) / intracellular
- function_284(V_o, a_s_0463r_1814, s_0463, s_0463_or_1814, zero_flux) = MAX(V_o * (1 + a_s_0463r_1814 * ln(s_0463 / s_0463_or_1814)), zero_flux)
- function_285(V_o, a_s_0090r_1816, a_s_0124r_1816, a_s_0627r_1816, a_s_0632r_1816, a_s_0635r_1816, a_s_0641r_1816, a_s_0663r_1816, a_s_0669r_1816, a_s_0824r_1816, a_s_0963r_1816, a_s_1219r_1816, a_s_1228r_1816, a_s_1233r_1816, a_s_1399r_1816, a_s_1447r_1816, intracellular, s_0090, s_0090_or_1816, s_0124, s_0124_or_1816, s_0627, s_0627_or_1816, s_0632, s_0632_or_1816, s_0635, s_0635_or_1816, s_0641, s_0641_or_1816, s_0663, s_0663_or_1816, s_0669, s_0669_or_1816, s_0824, s_0824_or_1816, s_0963, s_0963_or_1816, s_1219, s_1219_or_1816, s_1228, s_1228_or_1816, s_1233, s_1233_or_1816, s_1399, s_1399_or_1816, s_1447, s_1447_or_1816, zero_flux) = MAX(V_o * (1 + a_s_0090r_1816 * ln(s_0090 / s_0090_or_1816) + a_s_0124r_1816 * ln(s_0124 / s_0124_or_1816) + a_s_0627r_1816 * ln(s_0627 / s_0627_or_1816) + a_s_0632r_1816 * ln(s_0632 / s_0632_or_1816) + a_s_0635r_1816 * ln(s_0635 / s_0635_or_1816) + a_s_0641r_1816 * ln(s_0641 / s_0641_or_1816) + a_s_0663r_1816 * ln(s_0663 / s_0663_or_1816) + a_s_0669r_1816 * ln(s_0669 / s_0669_or_1816) + a_s_0824r_1816 * ln(s_0824 / s_0824_or_1816) + a_s_0963r_1816 * ln(s_0963 / s_0963_or_1816) + a_s_1219r_1816 * ln(s_1219 / s_1219_or_1816) + a_s_1228r_1816 * ln(s_1228 / s_1228_or_1816) + a_s_1233r_1816 * ln(s_1233 / s_1233_or_1816) + a_s_1399r_1816 * ln(s_1399 / s_1399_or_1816) + a_s_1447r_1816 * ln(s_1447 / s_1447_or_1816)), zero_flux) / intracellular
- function_211(Vmax_r_0859, kms_s_0446r_0859, kms_s_0539r_0859, s_0446, s_0539, s_0400, s_0537, s_0763_b, Keq_r_0859, kmp_s_0400r_0859, kmp_s_0537r_0859, kmp_s_0763_br_0859, s_0446m, kmI_s_0446mr_0859, intracellular) = Vmax_r_0859 * (1 / kms_s_0446r_0859)^1 * (1 / kms_s_0539r_0859)^1 * (s_0446^1 * s_0539^1 - s_0400^1 * s_0537^1 * s_0763_b^1 / Keq_r_0859) / ((1 + s_0446 / kms_s_0446r_0859) * (1 + s_0539 / kms_s_0539r_0859) + (1 + s_0400 / kmp_s_0400r_0859) * (1 + s_0537 / kmp_s_0537r_0859) * (1 + s_0763_b / kmp_s_0763_br_0859) + 1 + s_0446m / kmI_s_0446mr_0859 - 1) / intracellular
- function_126(Vmax_r_0504, kms_s_0455r_0504, s_0455, s_0539, Keq_r_0504, kmp_s_0539r_0504, intracellular, s_0455m, kmI_s_0455mr_0504, s_0glum, kmI_s_0glumr_0504) = Vmax_r_0504 * (1 / kms_s_0455r_0504)^1 * (s_0455^1 - s_0539^1 / Keq_r_0504) / (1 + s_0455 / kms_s_0455r_0504 + 1 + s_0539 / kmp_s_0539r_0504 + (1 + s_0455m / kmI_s_0455mr_0504) * (1 + s_0glum / kmI_s_0glumr_0504) - 1) / intracellular
- function_213(Vmax_r_0865, kms_s_0265r_0865, kms_s_0400r_0865, s_0265, s_0400, s_0264, s_0446, Keq_r_0865, kmp_s_0264r_0865, kmp_s_0446r_0865, s_0446m, kmI_s_0446mr_0865, intracellular) = Vmax_r_0865 * (1 / kms_s_0265r_0865)^1 * (1 / kms_s_0400r_0865)^1 * (s_0265^1 * s_0400^1 - s_0264^1 * s_0446^1 / Keq_r_0865) / ((1 + s_0265 / kms_s_0265r_0865) * (1 + s_0400 / kms_s_0400r_0865) + (1 + s_0264 / kmp_s_0264r_0865) * (1 + s_0446 / kmp_s_0446r_0865) + 1 + s_0446m / kmI_s_0446mr_0865 - 1) / intracellular
- function_235(Vmax_r_0938, kms_s_0763_br_0938, kms_s_1277r_0938, s_0763_b, s_1277, s_0366, s_0470, Keq_r_0938, kmp_s_0366r_0938, kmp_s_0470r_0938, s_1277m, kmI_s_1277mr_0938, intracellular) = Vmax_r_0938 * (1 / kms_s_0763_br_0938)^1 * (1 / kms_s_1277r_0938)^1 * (s_0763_b^1 * s_1277^1 - s_0366^1 * s_0470^1 / Keq_r_0938) / ((1 + s_0763_b / kms_s_0763_br_0938) * (1 + s_1277 / kms_s_1277r_0938) + (1 + s_0366 / kmp_s_0366r_0938) * (1 + s_0470 / kmp_s_0470r_0938) + 1 + s_1277m / kmI_s_1277mr_0938 - 1) / intracellular
- function_214(Vmax_r_0866, kms_s_0264r_0866, s_0264, s_0193, Keq_r_0866, kmp_s_0193r_0866, s_0193m, kmI_s_0193mr_0866, intracellular) = Vmax_r_0866 * (1 / kms_s_0264r_0866)^1 * (s_0264^1 - s_0193^1 / Keq_r_0866) / (1 + s_0264 / kms_s_0264r_0866 + 1 + s_0193 / kmp_s_0193r_0866 + 1 + s_0193m / kmI_s_0193mr_0866 - 1) / intracellular
- function_134(Vmax_r_0525, kms_s_0731r_0525, kms_s_1082r_0525, kms_s_1207r_0525, s_0731, s_1082, s_1207, s_0265, s_0763_b, s_1087, Keq_r_0525, kmp_s_0265r_0525, kmp_s_0763_br_0525, kmp_s_1087r_0525, s_0731m, kmI_s_0731mr_0525, intracellular) = Vmax_r_0525 * (1 / kms_s_0731r_0525)^1 * (1 / kms_s_1082r_0525)^1 * (1 / kms_s_1207r_0525)^1 * (s_0731^1 * s_1082^1 * s_1207^1 - s_0265^1 * s_0763_b^1 * s_1087^1 / Keq_r_0525) / ((1 + s_0731 / kms_s_0731r_0525) * (1 + s_1082 / kms_s_1082r_0525) * (1 + s_1207 / kms_s_1207r_0525) + (1 + s_0265 / kmp_s_0265r_0525) * (1 + s_0763_b / kmp_s_0763_br_0525) * (1 + s_1087 / kmp_s_1087r_0525) + 1 + s_0731m / kmI_s_0731mr_0525 - 1) / intracellular
- function_46(Vmax_r_0213, kms_s_0410r_0213, kms_s_1415r_0213, s_0410, s_1415, s_0419, s_0763_b, s_1411, Keq_r_0213, kmp_s_0419r_0213, kmp_s_0763_br_0213, kmp_s_1411r_0213, s_1415m, kmI_s_1415rm_0213, intracellular) = Vmax_r_0213 * (1 / kms_s_0410r_0213)^1 * (1 / kms_s_1415r_0213)^1 * (s_0410^1 * s_1415^1 - s_0419^1 * s_0763_b^1 * s_1411^1 / Keq_r_0213) / ((1 + s_0410 / kms_s_0410r_0213) * (1 + s_1415 / kms_s_1415r_0213) + (1 + s_0419 / kmp_s_0419r_0213) * (1 + s_0763_b / kmp_s_0763_br_0213) * (1 + s_1411 / kmp_s_1411r_0213) + 1 + s_1415m / kmI_s_1415rm_0213 - 1) / intracellular

Events
- event_1: when time > 1000, set s_0547_b = 7.77

This is Stanford2013 - Kinetic model of yeast metabolic network (regulation) (BioModels BIOMD0000000497).

Organism: Saccharomyces cerevisiae
Publication: PMID 24324546
Annotated as: GO:0008152, GO:1901576

Stanford2013 - Kinetic model of yeast metabolic network (standard)
Large-scale model construction based on a logical layering of data such as reaction fluxes, metabolite concentrations, and kinetic constants. This model is built with regulatory information.
This model is described in the article:
Systematic construction of kinetic models from genome-scale metabolic networks.
Stanford NJ, Lubitz T, Smallbone K, Klipp E, Mendes P, Liebermeister W.
PLoS ONE 2013; 8(11): e79195
Abstract:
The quantitative effects of environmental and genetic perturbations on metabolism can be studied in silico using kinetic models. We present a strategy for large-scale model construction based on a logical layering of data such as reaction fluxes, metabolite concentrations, and kinetic constants. The resulting models contain realistic standard rate laws and plausible parameters, adhere to the laws of thermodynamics, and reproduce a predefined steady state. These features have not been simultaneously achieved by previous workflows. We demonstrate the advantages and limitations of the workflow by translating the yeast consensus metabolic network into a kinetic model. Despite crudely selected data, the model shows realistic control behaviour, a stable dynamic, and realistic response to perturbations in extracellular glucose concentrations. The paper concludes by outlining how new data can continuously be fed into the workflow and how iterative model building can assist in directing experiments. (part 14 of 14)